# SahR regulon

Organism: Reinekea sp. MED297
Source: RegPrecise 3
Regulator type: Transcription factor
Regulation mode: repressor
Size: 2 genes in 2 operons
Method: comparative genomics reconstruction; positions are relative to the first gene's start codon

Regulated operons:
- metH. Site: ATATCAAAATATTTTGATAT at -87 (score 7). Genes: metH (MED297_01810): 5-methyltetrahydrofolate--homocysteine methyltransferase (EC 2.1.1.13).
- sahR. Site: ATATCAAAATATTTTGATAT at -61 (score 7). Genes: sahR (MED297_05504): Transcriptional regulator of methionine metabolism, ArsR family.

Biological process: Methionine metabolism
Effector: S-adenosylhomocysteine
Regulator family: ArsR
Regulator locus tag: MED297_05504
Regulog: SahR - Oceanospirillales/Alteromonadales
